Pathway figure: Putative catabolic pathway of lignin derived monomers and catabolism genes in Comamonas serinivorans SP-35
Paper: Genomics and biochemistry investigation on the metabolic pathway of milled wood and alkali lignin-derived aromatic metabolites of Comamonas serinivorans SP-35. Daochen Zhu, et al. Biotechnol Biofuels. 2018;11:338. PMC6307125, Fig. 7

Caption: Putative catabolic pathway of lignin derived monomers and catabolism genes in Comamonas serinivorans SP-35. H type pathway. Symbol “?” means the enzyme encoding gene was un-confirmed. The reactions indicated by dashed arrows have not been confirmed. Abbreviations: Numbers represent the aromatic compounds were shown in Table , and the circled numbers representing the number of enzymes are shown in Table
